Reaction: (4Z,7Z,10Z,13Z)-hexadecatetraenoyl-CoA (MNXM1104955) + FAD (MNXM1364149) = FADH2 (MNXM1105762) + 2 H(+) (MNXM1) + (2E,4Z,7Z,10Z,13Z)-hexadecapentaenoyl-CoA (MNXM744731)
Mass and charge balanced.
Compounds:
- (4Z,7Z,10Z,13Z)-hexadecatetraenoyl-CoA (MNXM1104955; chebi:233765), C37H54N7O17P3S, charge -4, SMILES CC/C=C\C/C=C\C/C=C\C/C=C\CCC(=O)SCCNC(=O)CCNC(=O)[C@H](O)C(C)(C)COP(=O)([O-])OP(=O)([O-])OC[C@H]1O[C@@H](N2C=NC3=C2N=CN=C3N)[C@H](O)[C@@H]1OP(=O)([O-])[O-]
- FAD (MNXM1364149; chebi:57692), C27H33N9O15P2, charge 0, SMILES CC1=CC2=C(C=C1C)N(C[C@H](O)[C@H](O)[C@H](O)COP(=O)(O)OP(=O)(O)OC[C@H]1O[C@@H](N3C=NC4=C3N=CN=C4N)[C@H](O)[C@@H]1O)C1=NC(=O)NC(=O)C1=N2
- FADH2 (MNXM1105762; chebi:58307), C27H33N9O15P2, charge -2, SMILES CC1=CC2=C(C=C1C)N(C[C@H](O)[C@H](O)[C@H](O)COP(=O)([O-])OP(=O)([O-])OC[C@H]1O[C@@H](N3C=NC4=C3N=CN=C4N)[C@H](O)[C@@H]1O)C1=C(N2)C(=O)NC(=O)N1
- H(+) (MNXM1; mnx:PROTON), H, charge 1, SMILES [H+]
- (2E,4Z,7Z,10Z,13Z)-hexadecapentaenoyl-CoA (MNXM744731; chebi:233790), C37H52N7O17P3S, charge -4, SMILES CC/C=C\C/C=C\C/C=C\C/C=C\C=C\C(=O)SCCNC(=O)CCNC(=O)[C@H](O)C(C)(C)COP(=O)([O-])OP(=O)([O-])OC[C@H]1O[C@@H](N2C=NC3=C2N=CN=C3N)[C@H](O)[C@@H]1OP(=O)([O-])[O-]

The same reaction in each source database:
- BiGG: Flavin adenine dinucleotide reduced + 2,4,7,10,13-Hexadecapentaenoyl Coenzyme A = Flavin adenine dinucleotide oxidized + 4,7,10,13-Hexadecatetraenoyl Coenzyme A

Names: Fatty Acid Beta Oxidation (C16:4->C16:5), Mitochondrial

Source identifiers: BiGG FAOXC164C165m
MetaNetX MNXR157360
